Pathway model generated from mapped JSON (SBML model, repository BIOIN401/Project14-T2PW)

Compartments: cell (size 1)

Species
- oil body (storage vacuole): symbol ec_unmapped_70e0bae39dc9_c_cell; initial 1
- glycerone phosphate: symbol m_C00111_c_cell; initial 1; KEGG C00111
- glycerol: symbol m_C00116_c_cell; initial 1; KEGG C00116
- triacylglycerol: symbol m_C00422_c_cell; initial 1; KEGG C00422
- 2-acylglycerol: symbol m_C02112_c_cell; initial 1; KEGG C02112
- 1,2-diglyceride: symbol m_unmapped_89d0d5ea8841_c_cell; initial 1
- 1-monoglyceride: symbol m_unmapped_95313111b8c5_c_cell; initial 1
- glycerol 3-phosphate: symbol m_unmapped_bc5407073e09_c_cell; initial 1
- glycerol-3-phosphate dehydrogenase: symbol p_unmapped_444f99e34f23_c_cell; initial 1
- glycerol kinase: symbol p_unmapped_880bdebe3daf_c_cell; initial 1
- triacylglycerol lipase: symbol p_unmapped_b56d45aec256_c_cell; initial 1
- acylhydrolase: symbol p_unmapped_de07605a20ba_c_cell; initial 1
- diglyceride lipase: symbol p_unmapped_f48fa519555d_c_cell; initial 1

Reactions
1. conversion of glycerone phosphate into glycerol (biochemical reaction): glycerone phosphate => glycerol
2. conversion of a 1-monoglyceride into glycerol (biochemical reaction): 1-monoglyceride => glycerol
3. conversion of a triglyceride into a 1,2-diglyceride (biochemical reaction): triacylglycerol => 1,2-diglyceride
4. conversion of a 1,2-diglyceride into a 2-acylglycerol (biochemical reaction): 1,2-diglyceride => 2-acylglycerol
5. conversion of glycerol into glycerol 3-phosphate (biochemical reaction): glycerol => glycerol 3-phosphate
6. conversion of a 2-acylglycerol into a 1-monoglyceride (biochemical reaction): 2-acylglycerol => 1-monoglyceride
7. conversion of glycerol into glycerone phosphate (biochemical reaction): glycerol => glycerone phosphate
8. conversion of glycerol 3-phosphate into glycerone phosphate (biochemical reaction): glycerol 3-phosphate => glycerone phosphate